Possible Homo sapiens genes, matched automatically to the figure's text: TH, HP, RGS6

Caption: RGS6 in central nervous system diseases. Schematic outlining the role of RGS6 in alcoholism (a), anxiety and depression (b), and Parkinson’s disease (c). Red indicates neurons projecting from the ventral tegmental area (VTA) in the meso-limbo-cortical pathway. Green indicates neurons projecting from the raphe nucleus (RN). Blue represents neurons projecting from the substantia nigra pars compacta (SNc) in the nigro-striatal pathway. a It is believed that RGS6 acts as a critical mediator of alcohol-seeking behaviors by inhibiting GABABR signaling which normally promotes upregulation of the dopamine transporter (DAT) and inhibits vesicular monoamine transporter 2 (VMAT2) and tyrosine hydroxylase (TH). Conversely, removal of RGS6, which is normally upregulated in the VTA following alcohol consumption, may ameliorate alcohol reward and withdrawal by promoting GABABR signaling decreasing dopamine (DA) bioavailability. b RGS6 promotes anxiety and depression by inhibiting the 5-HT1A heteroreceptors in cortical and hippocampal neurons that synapse with serotonergic neurons of the RN. By blocking 5-HT1A heteroreceptor-mediated inhibition of adenylyl cyclase (AC), RGS6 promotes the accumulation of cyclic AMP (cAMP) and the subsequent activation of protein kinase A (PKA) and cAMP responsive element-binding protein (CREB), all of which contribute to anxiety and depression and counteract the actions of antidepressant/anxiolytic medications. c RGS6 may also mediate the survival of dopaminergic SNc neurons by inhibiting dopamine receptor (D2R) signaling in these neurons. By acting as a gatekeeper of D2R signaling, RGS6 is believed to assure not only normal synaptic release of DA but may also prevent the accumulation of cytotoxic DA byproducts that could contribute to neuronal degeneration. PFC prefrontal cortex, STR striatum, NAc nucleus accumbens, HP hippocampus, DOPAL 3,4-dihydroxyphenylacetaldehyde, DOPAC 3,4-dihydroxyphenylacetic acid. Image adapted from references (–)
Paper: RGS6 as a Novel Therapeutic Target in CNS Diseases and Cancer. Katelin E. Ahlers, et al. AAPS J. 2016 May;18(3):560-572. PMC5256616, F4
Pathway figure: RGS6 in central nervous system diseases
